N-(4-aminobenzoyl)-L-glutamate(in) + H(+)(in) = N-(4-aminobenzoyl)-L-glutamate(out) + H(+)(out)
Rhea reaction RHEA:28711

Left side:
- N-(4-aminobenzoyl)-L-glutamate (inside): CHEBI:60903; formula C12H12N2O5, charge -2; SMILES Nc1ccc(C(=O)N[C@@H](CCC(=O)[O-])C(=O)[O-])cc1
- H(+) [hydron] (inside): CHEBI:15378; formula H, charge 1; SMILES [H+]
Right side:
- N-(4-aminobenzoyl)-L-glutamate (outside): CHEBI:60903; formula C12H12N2O5, charge -2; SMILES Nc1ccc(C(=O)N[C@@H](CCC(=O)[O-])C(=O)[O-])cc1
- H(+) [hydron] (outside): CHEBI:15378; formula H, charge 1; SMILES [H+]
Reaction SMILES (left to right): NC1=CC=C(C(=O)N[C@@H](CCC(=O)[O-])C(=O)[O-])C=C1.[H+]>>NC1=CC=C(C(=O)N[C@@H](CCC(=O)[O-])C(=O)[O-])C=C1.[H+]
Status: approved, transport across a membrane, chemically balanced.
Cross-references: EcoCyc TRANS-RXN0-452; MetaCyc TRANS-RXN0-452

Enzymes curated in Swiss-Prot (1 proteins, 1 organisms):
- Escherichia coli (strain K12): abgT, p-aminobenzoyl-glutamate transport protein (P46133; curator inference; PMID:17307853)

Literature: PMID:17307853, PMID:9829935
